MNXR182768: TrnRxn_cpd30730

Reaction: 5-ethylphenazine [side 1] = 5-ethylphenazine [side 2]
Mass and charge balanced. Transport between compartments.
Compounds:
- 5-ethylphenazine (MNXM737110; seedM:cpd30730)

The same reaction in each source database:
- ModelSEED rxn39161 (TrnRxn_cpd30730): 5-ethylphenazine [inside] = 5-ethylphenazine [outside]
